MNXR192805: hydroxycinnamoyl-CoA:5-hydroxyanthranilate N-hydroxycinnamoyltransferase

Reaction: 5-hydroxyanthranilate (MNXM1128732) + (E)-caffeoyl-CoA (MNXM1369521) = avenanthramide C (MNXM119549) + CoA (MNXM727276)
Mass and charge balanced.
EC numbers: 2.3.1.302 (hydroxycinnamoyl-CoA:5-hydroxyanthranilate N-hydroxycinnamoyltransferase)

The same reaction in each source database:
- KEGG R12737 (hydroxycinnamoyl-CoA:5-hydroxyanthranilate N-hydroxycinnamoyltransferase): Caffeoyl-CoA + 5-Hydroxyanthranilate <=> Avenanthramide C + CoA
- MetaCyc RXN-21513: (E)-caffeoyl-CoA + 5-hydroxyanthranilate => avenanthramide C + coenzyme A
- Rhea 66936: 5-hydroxyanthranilate + (E)-caffeoyl-CoA = avenanthramide C + CoA
